Mysm1 (MGI:MGI:2444584)
Organism: Mus musculus
Type: Gene Ontology causal activity model

Annotated activities:
- Mysm1 acts causally upstream of or within pigmentation [mutant phenotype: PMID 25340873]
- Mysm1 acts causally upstream of or within regulation of cell migration [mutant phenotype: PMID 24721909]
- Mysm1 acts causally upstream of or within regulation of hair follicle development [mutant phenotype: PMID 24721909]